EC 1.14.13.166: 4-nitrocatechol 4-monooxygenase (BRENDA)
Synonyms: 4-nitrophenol 4-monooxygenase/4-nitrocatechol 2-monooxygenase, NpcA, npcB, NpdA2, p-nitrophenol monooxygenase, p-nitrophenol monooxygenase-II, para-nitrophenol 4-monooxygenase, PdcA, pentachlorophenol-4-monooxygenase, PNP 4-monooxygenase, PNP monooxygenase, pnpA, two-component PNP monooxygenase
MetaCyc pathways: 4-nitrophenol degradation II

Protein in Lysinibacillus sphaericus: studied in [Kadiyala 1998]; npcA (Q6F4M8), npcB (Q6F4M9) (genes npcA and npcB) [Kallubai 2015]
Natural substrates and products in Lysinibacillus sphaericus: 4-nitrocatechol + NAD(P)H + H+ + O2 -> 2-hydroxy-1,4-benzoquinone + nitrite + NAD(P)+ + H2O [Kallubai 2015]
Substrates and products in Lysinibacillus sphaericus: 4-nitrocatechol + NADH + H+ + O2 -> 2-hydroxy-1,4-benzoquinone + nitrite + NAD+ + H2O [Kadiyala 1998, Kallubai 2015]; NADPH does not support 4-nitrophenol or 4-nitrocatechol oxidation [Kadiyala 1998]
Cofactors in Lysinibacillus sphaericus: FAD (required for full activity. The reductase component of the enzyme has a loosely bound FAD) [Kadiyala 1998]; FAD [Kallubai 2015]; NADH [Kallubai 2015]
Metals and ions in Lysinibacillus sphaericus: Mg2+ (magnesium ions enhance the enzyme activity) [Kadiyala 1998]
Inhibitors (-) in Lysinibacillus sphaericus: 2-mercaptoethanol [Kadiyala 1998]; Methimazole (58% inhibition at 0.5 mM) [Kadiyala 1998]; alpha-naphthoflavone, miconazole, and metyrapone at 0.5 mM have very little effect (less than 5% inhibition) on enzyme activity [Kadiyala 1998]
Specific activity in Lysinibacillus sphaericus: 0.0013 µmol/min/mg (cell extract, using 4-nitrocatechol as substrate, at pH 8.0 and 30°C) [Kadiyala 1998]; 0.0013 µmol/min/mg (cell extract, using 4-nitrophenol as substrate, at pH 8.0 and 30°C) [Kadiyala 1998]; 0.038 µmol/min/mg (after 28fold purification, using 4-nitrocatechol as substrate, at pH 8.0 and 30°C) [Kadiyala 1998]; 0.04 µmol/min/mg (after 32fold purification, using 4-nitrophenol as substrate, at pH 8.0 and 30°C) [Kadiyala 1998]
Function in Lysinibacillus sphaericus: evolution (PNP monooxygenase belongs to a two-component flavin-diffusible monooxygenase family) [Kallubai 2015]; metabolism (the enzyme PNP monoxygenase is involved in the degradation of 4-nitrophenol, proposed pathway, overview. 4-Nitrophenol is converted to 4-nitrocatechol by a 4-nitrophenol 2-monooxygenase, EC 1.14.13.29, of the enzyme, which is subsequently converted to 2-hydroxy-1,4-benzoquinone, EC 1.14.13.166) [Kallubai 2015]; enzyme structure homology model for PNP monooxygenase using crystal structure of chlorophenol 4-monooxygenase from Burkholderia cepacia AC1100, PDB IS 3HWC, as template. Molecular dynamics simulations performed for docking complexes show the stable interaction between enzyme and substrate 4-nitrocatechol. Docking of substrates into the active site of PNP monooxygenase, Arg100, Gln158 and Thr193 are the key catalytic residues, overview [Kallubai 2015]; physiological function (the enzyme comprises two components, a flavoprotein reductase and an oxygenase, catalyzes the initial two sequential monooxygenations to convert 4-nitrophenol to trihydroxybenzene, EC 1.14.13.29 and EC 1.14.13.166) [Kallubai 2015]
Source tissue in Lysinibacillus sphaericus: culture condition:4-nitrophenol-grown cell [Kadiyala 1998]
pH optimum in Lysinibacillus sphaericus: 8 (in 50 mM Tris-HCl) [Kadiyala 1998]
Storage in Lysinibacillus sphaericus: . [Kadiyala 1998]; 0°C, extracts prepared without added FAD, 48 h, 52% loss of activity [Kadiyala 1998]
Purification in Lysinibacillus sphaericus: DEAE-Sepharose column chromatography, Q-Sepharose column chromatography, and Sephacryl S-300 gel filtration [Kadiyala 1998]
Names used in Lysinibacillus sphaericus: PNP monooxygenase (the enzyme system consists of two components that catalyze two consecutive monooxygenation reactions) [Kadiyala 1998]; 4-nitrophenol 4-monooxygenase/4-nitrocatechol 2-monooxygenase (UniProt) [Kallubai 2015]; NpcA [Kallubai 2015]; npcB [Kallubai 2015]; PNP monooxygenase [Kallubai 2015]; two-component PNP monooxygenase [Kallubai 2015]

Protein in Pseudomonas sp.: pnpA (C1I201) [Zhang 2009]; studied in [Wei 2010]; D2STN9 [Zhang 2012]
Substrates and products in Pseudomonas sp.: 4-nitrocatechol + NADPH + H+ + O2 -> ? [Zhang 2009]; 4-nitrocatechol + NADPH + H+ + O2 -> 1,2,4-trihydroxybenzene + nitrite + NADP+ + H2O (monooxygenation, the enzyme completely degrades 0.1 mM 4-nitrocatechol in 80 min) [Wei 2010]; 4-nitrocatechol + NAD(P)H + H+ + O2 -> 2-hydroxy-1,4-benzoquinone + nitrite + NAD(P)+ + H2O [Zhang 2012]
Cofactors in Pseudomonas sp.: FAD (dependent on, negligible activity is observed when FMN replaces FAD) [Zhang 2009]; NADH (NADPH can be replaced by NADH with the same efficiency) [Zhang 2009]; NADPH [Zhang 2009]; FAD [Wei 2010]
Metals and ions in Pseudomonas sp.: addition of Mg2+ or Mn2+ ions has no effect on the activity [Zhang 2009]
Specific activity in Pseudomonas sp.: 1.9 µmol/min/mg (at pH 7.0 and 30°C) [Zhang 2009]
Expression in Pseudomonas sp.: up-regulated (enzyme expression can be induced by 4-nitrophenol but not 4-nitrocatechol) [Wei 2010]
Source tissue in Pseudomonas sp.: culture condition:4-nitrophenol-grown cell [Zhang 2009]
Subunits in Pseudomonas sp.: monomer (1 * 47000, His-tagged enzyme, gel filtration) [Zhang 2009]
Molecular weight in Pseudomonas sp.: 47000 Da (1 * 47000, His-tagged enzyme, gel filtration) [Zhang 2009]
Storage in Pseudomonas sp.: -20°C, without glycerol, rapid inactivation [Zhang 2009]; -70°C, in 50% (v/v) glycerol, 7 days, 70% loss of activity [Zhang 2009]; 0°C, storage medium, no loss of activity after several hours, 30% loss of activity after 12 h, 80% loss of activity after 40 h [Zhang 2009]
Cloning in Pseudomonas sp.: His-tagged enzyme is expressed in Escherichia coli BL21(DE3) cells [Zhang 2009]; expressed in Escherichia coli BL21(DE3) cells [Wei 2010]
Purification in Pseudomonas sp.: Ni-NTA column chromatography [Zhang 2009]; Ni-NTA agarose column chromatography [Wei 2010]
Names used in Pseudomonas sp.: para-nitrophenol 4-monooxygenase [Zhang 2009, Wei 2010]; PNP 4-monooxygenase [Zhang 2009, Wei 2010, Zhang 2012]; pnpA [Zhang 2009, Wei 2010]; p-nitrophenol monooxygenase-II [Zhang 2012]; PdcA [Zhang 2012]

Protein in Arthrobacter sp.: npdA2 (A7YVV2) [Perry 2007]
Substrates and products in Arthrobacter sp.: 2,4,5-trichlorophenol + NADH + H+ + O2 -> 2,5-dichlorohydroquinone + 5-chloro-2-hydroxyquinol + ? + NAD+ + H2O (poor substrate) [Perry 2007]; 2,4,6-trichlorophenol + NADH + H+ + O2 -> 2,6-dichlorohydroquinone + 6-chloro-2-hydroxyquinol + ? + NAD+ + H2O (poor substrate) [Perry 2007]; 2,4-dinitrophenol + NADH + H+ + O2 -> 2-nitrohydroquinone + nitrite + NAD+ + H2O (poor substrate) [Perry 2007]; 3-chlorophenol + NADH + H+ + O2 -> ? + NAD+ + H2O (poor substrate) [Perry 2007]; 3-cresol + NADH + H+ + O2 -> ? + NAD+ + H2O (poor substrate) [Perry 2007]; 3-nitrophenol + NADH + H+ + O2 -> 3-nitrohydroquinone + NAD+ + H2O [Perry 2007]; 4-chlorocatechol + NADH + H+ + O2 -> 5-chlorohydroxyquinol + ? + NAD+ + H2O (good substrate) [Perry 2007]; 4-chlorophenol + NADH + H+ + O2 -> 1,2,4-trihydroxybenzene + 2-hydroxy-1,4-benzoquinone + ? + NAD+ + H2O [Perry 2007]; 4-chlororesorcinol + NADH + H+ + O2 -> 1,2,4-trihydroxybenzene + ? + NAD+ + H2O (good substrate) [Perry 2007]; 4-cresol + NADH + H+ + O2 -> 4-hydroxy-4-methyl-2,5-cyclohexadien-1-one + NAD+ + H2O (poor substrate) [Perry 2007]; 4-methylcatechol + NADH + H+ + O2 -> ? + NAD+ + H2O (poor substrate) [Perry 2007]; 4-nitrocatechol + NADH + H+ + O2 -> 2-hydroxy-1,4-benzoquinone + nitrite + NAD+ + H2O (good substrate) [Perry 2007]; 4-nitrophenol + NADH + H+ + O2 -> 2-hydroxy-1,4-benzoquinone + 1,2,4-trihydroxybenzene + nitrite + NAD+ + H2O (best substrate) [Perry 2007]; hydroquinone, resorcinol, and catechol are not substrates for NpdA2 [Perry 2007]; phenol + NADH + H+ + O2 -> hydroquinone + ? + NAD+ + H2O (poor substrate) [Perry 2007]
Cofactors in Arthrobacter sp.: FAD [Perry 2007]; NADH [Perry 2007]
Source tissue in Arthrobacter sp.: culture condition:4-nitrophenol-grown cell [Perry 2007]
Cloning in Arthrobacter sp.: expressed in Escherichia coli BL21(DE3)pLysS cells [Perry 2007]
Purification in Arthrobacter sp.: Ni-NTA column chromatography [Perry 2007]
Names used in Arthrobacter sp.: NpdA2 [Perry 2007]; p-nitrophenol monooxygenase [Perry 2007]

Protein in Pseudomonas putida: pnpA (C6FI48) [Liu 2009]
Substrates and products in Pseudomonas putida: 4-nitrocatechol + NADH + H+ + O2 -> 1,2,4-trihydroxybenzene + nitrite + NAD+ + H2O [Liu 2009]
Cofactors in Pseudomonas putida: FAD [Liu 2009]; NADH [Liu 2009]
Subunits in Pseudomonas putida: x * 46600, calculated from amino acid sequence [Liu 2009]
Molecular weight in Pseudomonas putida: 46600 Da (x * 46600, calculated from amino acid sequence) [Liu 2009]
Crystal structure in Pseudomonas putida: sitting drop vapor diffusion method, using 20 mM HEPES pH 7.0, 15% (w/v) PEG 4000 and 15% (v/v) 2-propanol [Liu 2009]
Cloning in Pseudomonas putida: expressed in Escherichia coli BL21(DE3) cells [Liu 2009]
Purification in Pseudomonas putida: Ni-NTA agarose column chromatography and Sephadex G-100 gel filtration [Liu 2009]
Names used in Pseudomonas putida: para-nitrophenol 4-monooxygenase [Liu 2009]; PNP 4-monooxygenase [Liu 2009]; pnpA [Liu 2009]

Protein in Arthrobacter sp. JS443: npdA2 (A7YVV2) [Kallubai 2015]
Natural substrates and products in Arthrobacter sp. JS443: 4-nitrocatechol + NAD(P)H + H+ + O2 -> 2-hydroxy-1,4-benzoquinone + nitrite + NAD(P)+ + H2O [Kallubai 2015]
Substrates and products in Arthrobacter sp. JS443: 4-nitrocatechol + NADH + H+ + O2 -> 2-hydroxy-1,4-benzoquinone + nitrite + NAD+ + H2O [Kallubai 2015]
Cofactors in Arthrobacter sp. JS443: FAD [Kallubai 2015]; NADH [Kallubai 2015]
Function in Arthrobacter sp. JS443: metabolism (the enzyme PNP monoxygenase is involved in the degradation of 4-nitrophenol, proposed pathway, overview. 4-Nitrophenol is converted to 4-nitrocatechol by a 4-nitrophenol 2-monooxygenase, EC 1.14.13.29, of the enzyme, which is subsequently converted to 2-hydroxy-1,4-benzoquinone, EC 1.14.13.166) [Kallubai 2015]; enzyme structure homology model for PNP monooxygenase using crystal structure of chlorophenol 4-monooxygenase from Burkholderia cepacia AC1100, PDB IS 3HWC, as template. Molecular dynamics simulations performed for docking complexes show the stable interaction between enzyme and substrate 4-nitrocatechol. of substrates into the active site of PNP monooxygenase, overview [Kallubai 2015]; physiological function (the enzyme comprises two components, a flavoprotein reductase and an oxygenase, catalyzes the initial two sequential monooxygenations to convert 4-nitrophenol to trihydroxybenzene, EC 1.14.13.29 and EC 1.14.13.166) [Kallubai 2015]
Names used in Arthrobacter sp. JS443: 4-nitrophenol 4-monooxygenase/4-nitrocatechol 2-monooxygenase (UniProt) [Kallubai 2015]; PNP monooxygenase [Kallubai 2015]; two-component PNP monooxygenase [Kallubai 2015]

Protein in Sphingomonas sp.: studied in [Leung 1999]
Substrates and products in Sphingomonas sp.: 4-nitrocatechol + NAD(P)H + H+ + O2 -> 1,2,4-trihydroxybenzene + nitrite + NAD(P)+ + H2O (about 31.2% of the nitro substituent of 4-nitrocatechol (initial concentration of 0.2 mM) is cleaved to yield nitrite over 2 h) [Leung 1999]
Cofactors in Sphingomonas sp.: FAD [Leung 1999]
Subunits in Sphingomonas sp.: x * 59933, calculated from amino acid sequence [Leung 1999]
Molecular weight in Sphingomonas sp.: 59933 Da (x * 59933, calculated from amino acid sequence) [Leung 1999]
Names used in Sphingomonas sp.: pentachlorophenol-4-monooxygenase [Leung 1999]

Protein in Lysinibacillus sphaericus JS905: studied in [Kadiyala 1998]; npcA (Q6F4M8), npcB (Q6F4M9) (genes npcA and npcB) [Kallubai 2015]
Natural substrates and products in Lysinibacillus sphaericus JS905: 4-nitrocatechol + NAD(P)H + H+ + O2 -> 2-hydroxy-1,4-benzoquinone + nitrite + NAD(P)+ + H2O [Kallubai 2015]
Substrates and products in Lysinibacillus sphaericus JS905: NADPH does not support 4-nitrophenol or 4-nitrocatechol oxidation [Kadiyala 1998]; 4-nitrocatechol + NADH + H+ + O2 -> 2-hydroxy-1,4-benzoquinone + nitrite + NAD+ + H2O [Kallubai 2015]

Protein in Sphingomonas sp. UG30: studied in [Leung 1999]
Substrates and products in Sphingomonas sp. UG30: 4-nitrocatechol + NAD(P)H + H+ + O2 -> 1,2,4-trihydroxybenzene + nitrite + NAD(P)+ + H2O (about 31.2% of the nitro substituent of 4-nitrocatechol (initial concentration of 0.2 mM) is cleaved to yield nitrite over 2 h) [Leung 1999]

Protein in Pseudomonas putida DLL-E4: pnpA (C6FI48) [Liu 2009]
Substrates and products in Pseudomonas putida DLL-E4: 4-nitrocatechol + NADH + H+ + O2 -> 1,2,4-trihydroxybenzene + nitrite + NAD+ + H2O [Liu 2009]

Protein in Pseudomonas sp. 1-7: D2STN9 [Zhang 2012]
Substrates and products in Pseudomonas sp. 1-7: 4-nitrocatechol + NAD(P)H + H+ + O2 -> 2-hydroxy-1,4-benzoquinone + nitrite + NAD(P)+ + H2O [Zhang 2012]

Organism in unnamed organism: no activity in Rhodococcus imtechensis [Min 2016]; strain RKJ300, DSM 45091 [Min 2016]

References:
[Leung 1999] Leung, K.T.; Campbell, S.; Gan, Y.; White, D.C.; Lee, H.; Trevors, J.T. The role of the Sphingomonas species UG30 pentachlorophenol-4-monooxygenase in p-nitrophenol degradation (1999), FEMS Microbiol. Lett., 173, 247-253.
[Kadiyala 1998] Kadiyala, V.; Spain, J.C. A two-component monooxygenase catalyzes both the hydroxylation of p-nitrophenol and the oxidative release of nitrite from 4-nitrocatechol in Bacillus sphaericus JS905 (1998), Appl. Environ. Microbiol., 64, 2479-2484.
[Zhang 2009] Zhang, J.J.; Liu, H.; Xiao, Y.; Zhang, X.E.; Zhou, N.Y. Identification and characterization of catabolic para-nitrophenol 4-monooxygenase and para-benzoquinone reductase from Pseudomonas sp. strain WBC-3 (2009), J. Bacteriol., 191, 2703-2710.
[Wei 2010] Wei, M.; Zhang, J.J.; Liu, H.; Zhou, N.Y. para-Nitrophenol 4-monooxygenase and hydroxyquinol 1,2-dioxygenase catalyze sequential transformation of 4-nitrocatechol in Pseudomonas sp. strain WBC-3 (2010), Biodegradation, 21, 915-921.
[Liu 2009] Liu, W.; Shen, W.; Zhao, X.; Cao, H.; Cui, Z. Expression, purification, crystallization and preliminary X-ray analysis of para-nitrophenol 4-monooxygenase from Pseudomonas putida DLL-E4 (2009), Acta Crystallogr. Sect. F, 65, 1004-1006.
[Zhang 2012] Zhang, S.; Sun, W.; Xu, L.; Zheng, X.; Chu, X.; Tian, J.; Wu, N.; Fan, Y. Identification of the para-nitrophenol catabolic pathway, and characterization of three enzymes involved in the hydroquinone pathway, in Pseudomonas sp. 1-7 (2012), BMC Microbiol., 12, 27.
[Perry 2007] Perry, L.; Zylstra, G. Cloning of a gene cluster involved in the catabolism of p-nitrophenol by Arthrobacter sp. strain JS443 and characterization of the p-nitrophenol monooxygenase (2007), J. Bacteriol., 189, 7563-7572.
[Min 2016] Min, J.; Zhang, J.; Zhou, N. A two-component para-nitrophenol monooxygenase initiates a novel 2-chloro-4-nitrophenol catabolism pathway in Rhodococcus imtechensis RKJ300 (2016), Appl. Environ. Microbiol., 82, 714-723 .
[Kallubai 2015] Kallubai, M.; Amineni, U.; Mallavarapu, M.; Kadiyala, V. In silico approach to support that p-nitrophenol monooxygenase from Arthrobacter sp. strain JS443 catalyzes the initial two sequential monooxygenations (2015), Interdiscip. Sci. Comput. Life Sci., 7, 157-167 .